DBL-1/BMP pathway regulation by cuticle collagens
Feedback regulation of BMP signaling by Caenorhabditis elegans cuticle collagens. Uday Madaan, et al. Mol Biol Cell. 2020 Apr 1;31(8):825-832. PMC7185965, F6

Model for DBL-1/BMP pathway regulation by cuticle collagens. Green arrows represent forward DBL-1 signaling that regulates cuticle collagen expression and body size. DBL-1/BMP is expressed by and secreted from neurons of the ventral cord. It binds to receptors on the hypodermis (purple complex) and activates Smad signaling. Smad activation causes changes in gene expression leading to altered collagen composition of the cuticle. Yellow arrow depicts feedback signaling from the cuticle to a DBL-1/BMP–expressing cell.

Text mining of the figure suggests these Homo sapiens genes: BMP4, BMP5, GDF2, BMP15, BMP10, BMP1, BMP2, BMP3, BMP6, BMP7, BMP8B, GDF1, GDF5, GDF3, GDF7, BMP8A, GDF6, SMAD1, SMAD2, SMAD5, SMAD6, SMAD9, SMAD3, SMAD4, SMAD7
